# Guanine nucleotide-binding protein subunit alpha-14 (gene GNA14, UniProt O95837, HMDBP11458, locus 9q21); also called G alpha-14, G-protein subunit alpha-14

Organism: Homo sapiens
General function: Involved in signal transducer activity
Specific function: Guanine nucleotide-binding proteins (G proteins) are involved as modulators or transducers in various transmembrane signaling systems
Domains: G-alpha (PF00503)

## Associated metabolites
Guanosine triphosphate; Guanosine diphosphate; Guanosine monophosphate

## Gene Ontology
Function: gtp binding; guanyl ribonucleotide binding; guanyl nucleotide binding; purine nucleotide binding; signal transducer activity; molecular transducer activity; binding; nucleotide binding
Process: protein amino acid adp-ribosylation; post-translational protein modification; g-protein coupled receptor protein signaling pathway; cell surface receptor linked signaling pathway; signaling pathway; signaling; protein modification process; macromolecule modification; macromolecule metabolic process; signal transduction; regulation of cellular process; regulation of biological process; biological regulation; metabolic process

## References
PMID 15489334, PMID 10191087